Reaction: isochavicol:NADP+ oxidoreductase
KEGG reaction R10289

Equation:
Coumaryl acetate + NADPH + H+ <=> Isochavicol + Acetate + NADP+

Compounds:
  NADPH (C00005, C21H30N7O17P3)
  NADP+ (C00006, C21H29N7O17P3)
  Acetate (C00033, C2H4O2)
  H+ (C00080, H)
  Isochavicol (C20464, C9H10O)
  Coumaryl acetate (C20465, C11H12O3)

Substrate-product pairs:
  NADPH / NADP+ (RC00001)
  Acetate / Coumaryl acetate (RC00020)
  Isochavicol / Coumaryl acetate (RC02845)

Pathways:
  Phenylpropanoid biosynthesis (map00940)
  Biosynthesis of secondary metabolites (map01110)

Enzymes:
  isoeugenol synthase (EC 1.1.1.319)

Orthologs:
  isoeugenol synthase (IGS1, K17056)
